ModelSEED model template for Gram-positive bacteria, version 7. Each reaction is followed by the functional roles that bring it into a model.

H2O + Geranyldiphosphate => PPi + H+ + Fenchyl alcohol (rxn01467; conditional)
H2O + Geranyldiphosphate => PPi + H+ + Sabinene hydrate (rxn01468; conditional)
(+)-Bornyl-diphosphate <=> Geranyldiphosphate (rxn01469; conditional)
Geranyldiphosphate => PPi + H+ + Myrcene (rxn01471; conditional)
Geranyldiphosphate => PPi + H+ + Limonene (rxn01473; conditional)
NADPH + O2 + H+ + Limonene => H2O + NADP + (-)-trans-Carveol (rxn01786; conditional)
NADP + (-)-trans-Carveol <=> NADPH + H+ + Carvol (rxn02234; conditional)
NAD + (+)-trans-Carveol <=> NADH + H+ + Carvol (rxn04134; conditional)
NADP + L-Menthol <=> NADPH + H+ + l-Menthone (rxn01566; conditional)
NADPH + O2 + H+ + l-Menthone => H2O + NADP + Mentholactone (rxn13988; conditional)
NADP + (+)-Neomenthol <=> NADPH + H+ + l-Menthone (rxn01850; conditional)
NAD + 6-endo-Hydroxycineole <=> NADH + H+ + 6-Oxocineole (rxn02147; conditional)
NADPH + O2 + H+ + 6-Oxocineole => H2O + NADP + 1,6,6-Trimethyl-2,7-dioxabicyclo[3.2.2]nonan-3-one (rxn02148; conditional)
1,6,6-Trimethyl-2,7-dioxabicyclo[3.2.2]nonan-3-one <=> 4,5-Dihydro-5,5-dimethyl-4-(3-oxobutyl)furan-2(3H)-one (rxn11611; gapfilling)
NADPH + O2 + H+ + Deoxyloganin => H2O + NADP + Loganin (rxn02537; conditional)
NADPH + O2 + H+ + Loganin => 2 H2O + NADP + Secologanin (rxn02536; conditional)
Geranyldiphosphate => PPi + H+ + alpha-Pinene (rxn04018; conditional)
Geranyldiphosphate => PPi + H+ + beta-Pinene (rxn04019; conditional)
NADPH + O2 + H+ + 7-Deoxyloganate => H2O + NADP + Loganate (rxn04065; conditional)
S-Adenosyl-L-methionine + Loganate <=> S-Adenosyl-homocysteine + Loganin (rxn02535; conditional)
Geranyldiphosphate => PPi + H+ + (+)-Limonene (rxn04136; conditional)
NADPH + O2 + H+ + (+)-Limonene => H2O + NADP + (+)-trans-Carveol (rxn04135; conditional)
(L)-alpha-Terpineol <=> 1,8-Cineol (rxn04284; conditional)
H2O + Geranyldiphosphate => PPi + H+ + (+)-Linalool (rxn07447; conditional)
H2O + Geranyldiphosphate => PPi + H+ + Linalool (rxn07448; conditional)
H2O + Geranyldiphosphate => PPi + H+ + Geraniol (rxn12058; conditional)
2 NADP + 8-Hydroxygeraniol <=> 2 NADPH + 2 H+ + 8-Oxogeranial (rxn14222; gapfilling)
Geranyldiphosphate => PPi + H+ + Camphene (rxn14337; conditional)
NADPH + O2 + H+ + Limonene => H2O + NADP + (-)-trans-Isopiperitenol (rxn01787; conditional)
NAD + (-)-trans-Isopiperitenol <=> NADH + H+ + Isopiperitenone (rxn02336; conditional)
NADPH + H+ + Isopiperitenone <=> NADP + (+)-cis-Isopulegone (rxn14271; conditional)
(+)-cis-Isopulegone <=> Pulegone (rxn04280; gapfilling)
NADPH + O2 + H+ + Pulegone => 2 H2O + NADP + (+)-Menthofuran (rxn14129; conditional)
NADPH + O2 + H+ + Limonene => H2O + NADP + Perillyl alcohol (rxn01788; conditional)
NADPH + O2 + H+ + Loganate => 2 H2O + NADP + Secologanate (rxn04066; conditional)
S-Adenosyl-L-methionine + Secologanate <=> S-Adenosyl-homocysteine + Secologanin (rxn04067; conditional)
Loganate <=> H2O + 10-Deoxygeniposidic acid (rxn04127; gapfilling)

These steps belong to the pathway Monoterpenoid biosynthesis.